Pathway figure: Isolation and Functional Analysis of VvWRKY28, a Vitis vinifera WRKY Transcription Factor Gene, with Functions in Tolerance to Cold and Salt Stress in Transgenic Arabidopsis thaliana
Paper: Isolation and Functional Analysis of VvWRKY28, a Vitis vinifera WRKY Transcription Factor Gene, with Functions in Tolerance to Cold and Salt Stress in Transgenic Arabidopsis thaliana. Wei Liu, et al. Int J Mol Sci. 2022 Nov;23(21):13418. PMC9658438, F10
Candidate Homo sapiens genes, from OCR of the figure and alias matching: CCR1, SOS2

Caption: A possible model of VvWRKY28 in response to salt stress. VvWRKY28 was overexpressed after cold stress, binded to the W-box on the promoter of downstream target genes, and up-regulated the expression of RAB18, COR15A, ERD10, PIF4, COR47, and ICS1. Secondly, salt stress induces high-level expression of VvWRKY28, activates ABA signaling pathway and salt stress response process, and promotes the expression of NCED3 and SnRK2.4 in the ABA-dependent pathway. The expression levels of CAT2, SOD1, and SOS2 and ABA-independent P5CS1 genes increased significantly.
